Organism: Escherichia coli K-12 MG1655
EC: 3.2.2.23, 4.2.99.18
General function: nucleotide-excision repair
Specific function: Involved in base excision repair of DNA damaged by oxidation or by mutagenic agents. Acts as DNA glycosylase that recognizes and removes damaged bases. Has a preference for oxidized purines, such as 7,8-dihydro-8-oxoguanine (8-oxoG) and its derivatives such as guanidinohydantoin:C and spiroiminodihydantoin:C, however it also acts on thymine glycol:G, 5,6-dihydrouracil:G and 5-hydroxyuracil:G. Has AP (apurinic/apyrimidinic) lyase activity and introduces nicks in the DNA strand. Cleaves the DNA backbone by beta-delta elimination to generate a single-strand break at the site of the removed base with both 3'- and 5'-phosphates. Cleaves ssDNA containing an AP site.

Gene Ontology
Function: base-excision repair, AP site formation; cellular response to DNA damage stimulus; damaged DNA binding; DNA N-glycosylase activity; DNA-(apurinic or apyrimidinic site) lyase activity; endonuclease activity; metal ion binding; nucleic acid phosphodiester bond hydrolysis; nucleotide-excision repair; oxidized purine nucleobase lesion DNA N-glycosylase activity; oxidized pyrimidine nucleobase lesion DNA N-glycosylase activity; zinc ion binding

Protein: Formamidopyrimidine-DNA glycosylase (mutM, b3635, UniProt P05523)